a (2E)-unsaturated fatty acyl-[acp] (cpd48447) in ModelSEED biochemistry

formula C17H27N3O9PR3S, charge 0; SMILES */C=C/C(=O)SCCNC(=O)CCNC(=O)[C@H](O)C(C)(C)COP(=O)([O-])OC[C@H]([NH2+]*)C(*)=O

MetaCyc 2E-Unsaturated-Fatty-Acyl-ACP

Consumed in:
- Glycine + a (2E)-unsaturated fatty acyl-[acp] <=> an (R)-3-[(carboxylmethyl)amino]fatty acyl-[acp] (rxn58211)
- H2O + Glycine + a (2E)-unsaturated fatty acyl-[acp] <=> 2 H+ + ACP + a (3R)-3-[(carboxylmethyl)amino]fatty acid (rxn58280)